# Ras-related protein Rab-8B
KEGG ortholog K07902
Symbol: RAB8B

Pathways:
  Tight junction (map04530)

Functional classification:
  KEGG Orthology (KO) > Brite Hierarchies > Protein families: genetic information processing > Membrane trafficking
  KEGG Orthology (KO) > Brite Hierarchies > Protein families: signaling and cellular processes > Exosome
  KEGG Orthology (KO) > Brite Hierarchies > Protein families: signaling and cellular processes > GTP-binding proteins
  Membrane trafficking > Exocytosis > Small GTPases and associated proteins > Rab GTPases
  Membrane trafficking > Autophagy > Xenophagy > Other xenophagy associated proteins
  Exosome > Exosomal proteins > Exosomal proteins of haemopoietic cells  (B-cell, T-cell, DC-cell, reticulocyte, and mast cell)
  Exosome > Exosomal proteins > Exosomal proteins of other body fluids (saliva and urine)
  Exosome > Exosomal proteins > Exosomal proteins of colorectal cancer cells
  GTP-binding proteins > Small (monomeric) G-proteins > Rab Family > Rab8/10/13 [OT]

Genes in model organisms:
  Homo sapiens (human): RAB8B
  Mus musculus (house mouse): Rab8b
  Rattus norvegicus (rat): Rab8b
  Danio rerio (zebrafish): rab8b

References:
  Lau AS and Mruk DD. Rab8B GTPase and junction dynamics in the testis. Endocrinology 144:1549-63 (2003) doi:10.1210/en.2002-220893
  Armstrong J et al. Identification of a novel member of the Rab8 family from the rat basophilic leukaemia cell line, RBL.2H3. J Cell Sci 109 ( Pt 6):1265-74 (1996) PMID:8799816
